(5S)-hydroperoxy-(6E,8Z,11Z,14Z)-eicosatetraenoate + 2 glutathione = (5S)-hydroxy-(6E,8Z,11Z,14Z)-eicosatetraenoate + glutathione disulfide + H2O
Rhea reaction RHEA:48620

Participants:
- (5S)-hydroperoxy-(6E,8Z,11Z,14Z)-eicosatetraenoate [5(S)-HPETE(1−)]: CHEBI:57450; formula C20H31O4, charge -1; SMILES CCCCC/C=C\C/C=C\C/C=C\C=C\[C@H](CCCC(=O)[O-])OO
- 2 x glutathione [glutathionate(1−)]: CHEBI:57925; formula C10H16N3O6S, charge -1; SMILES [NH3+][C@@H](CCC(=O)N[C@@H](CS)C(=O)NCC(=O)[O-])C(=O)[O-]
- (5S)-hydroxy-(6E,8Z,11Z,14Z)-eicosatetraenoate [5(S)-HETE(1−)]: CHEBI:90632; formula C20H31O3, charge -1; SMILES CCCCC/C=C\C/C=C\C/C=C\C=C\[C@@H](O)CCCC(=O)[O-]
- glutathione disulfide [glutathione disulfide(2−)]: CHEBI:58297; formula C20H30N6O12S2, charge -2; SMILES [NH3+][C@@H](CCC(=O)N[C@@H](CSSC[C@H](NC(=O)CC[C@H]([NH3+])C(=O)[O-])C(=O)NCC(=O)[O-])C(=O)NCC(=O)[O-])C(=O)[O-]
- H2O [water]: CHEBI:15377; formula H2O, charge 0; SMILES O
Reaction SMILES (left to right): CCCCC/C=C\C/C=C\C/C=C\C=C\[C@H](CCCC(=O)[O-])OO.[NH3+][C@@H](CCC(=O)N[C@@H](CS)C(=O)NCC(=O)[O-])C(=O)[O-].[NH3+][C@@H](CCC(=O)N[C@@H](CS)C(=O)NCC(=O)[O-])C(=O)[O-]>>CCCCC/C=C\C/C=C\C/C=C\C=C\[C@@H](O)CCCC(=O)[O-].[NH3+][C@@H](CCC(=O)N[C@@H](CSSC[C@H](NC(=O)CC[C@H]([NH3+])C(=O)[O-])C(=O)NCC(=O)[O-])C(=O)NCC(=O)[O-])C(=O)[O-].[H]O[H]
Status: approved, chemically balanced.
Gene Ontology function: GO:0047066 phospholipid-hydroperoxide glutathione peroxidase activity
Cross-references: Reactome R-HSA-2161946.4
Specific form of: a hydroperoxy polyunsaturated fatty acid + 2 glutathione = a hydroxy polyunsaturated fatty acid + glutathione disulfide + H2O (RHEA:19057)

Enzymes curated in Swiss-Prot (54 proteins, 18 organisms):
- Homo sapiens (Human): PTGES, Prostaglandin E synthase (O14684; experimental; PMID:12244105); MGST3, Glutathione S-transferase 3, mitochondrial (O14880; physiological direction left-to-right; experimental; PMID:9278457); GPX1, Glutathione peroxidase 1 (P07203; physiological direction left-to-right; experimental; PMID:36608588); GSTA1, Glutathione S-transferase A1 (P08263; physiological direction left-to-right; experimental; PMID:10395737); GSTA2, Glutathione S-transferase A2 (P09210; physiological direction left-to-right; experimental; PMID:10395737); GPX2, Glutathione peroxidase 2 (P18283; physiological direction left-to-right; experimental; PMID:36608588); GPX4, Phospholipid hydroperoxide glutathione peroxidase GPX4 (P36969; physiological direction left-to-right; experimental; PMID:36608588); MGST2, Microsomal glutathione S-transferase 2 (Q99735; experimental; PMID:23409838, PMID:9278457)
- Antechinus stuartii (Brown marsupial mouse): Glutathione S-transferase (P80894; physiological direction left-to-right; by similarity)
- Bos taurus (Bovine): GSTA2, Glutathione S-transferase A2 (O18879; physiological direction left-to-right; by similarity); GPX1, Glutathione peroxidase 1 (P00435; physiological direction left-to-right; by similarity); GSTA1, Glutathione S-transferase A1 (Q28035; physiological direction left-to-right; by similarity); MGST2, Microsomal glutathione S-transferase 2 (Q2KJG4; by similarity); MGST3, Glutathione S-transferase 3, mitochondrial (Q3T100; physiological direction left-to-right; by similarity); PTGES, Prostaglandin E synthase (Q95L14; by similarity); GPX4, Phospholipid hydroperoxide glutathione peroxidase (Q9N2J2; physiological direction left-to-right; by similarity)
- Callithrix jacchus (White-tufted-ear marmoset) (Simia Jacchus): GPX2, Glutathione peroxidase 2 (Q0EF98; physiological direction left-to-right; by similarity); GPX1, Glutathione peroxidase 1 (Q0EF99; physiological direction left-to-right; by similarity); GPX4, Phospholipid hydroperoxide glutathione peroxidase (Q32QL6; physiological direction left-to-right; by similarity)
- Canis lupus familiaris (Dog) (Canis familiaris): PTGES, Prostaglandin E synthase (A0SYQ0; by similarity)
- Cavia porcellus (Guinea pig): Glutathione S-transferase A (P81706; physiological direction left-to-right; by similarity)
- Equus caballus (Horse): PTGES, Prostaglandin E synthase (Q8HZJ2; by similarity)
- Gallus gallus (Chicken): Glutathione S-transferase (Q08392; physiological direction left-to-right; by similarity)
- Hylobates lar (Lar gibbon) (White-handed gibbon): GPX4, Phospholipid hydroperoxide glutathione peroxidase (Q4AEH1; physiological direction left-to-right; by similarity); GPX2, Glutathione peroxidase 2 (Q4AEH9; physiological direction left-to-right; by similarity)
- Macaca fascicularis (Crab-eating macaque) (Cynomolgus monkey): PTGES, Prostaglandin E synthase (Q6PWL6; by similarity)
- Macaca fuscata fuscata (Japanese macaque): GPX4, Phospholipid hydroperoxide glutathione peroxidase (Q4AEH0; physiological direction left-to-right; by similarity); GPX2, Glutathione peroxidase 2 (Q4AEH8; physiological direction left-to-right; by similarity); GPX1, Glutathione peroxidase 1 (Q865R2; physiological direction left-to-right; by similarity)
- Mus musculus (Mouse): Mgst2, Microsomal glutathione S-transferase 2 (A2RST1; by similarity); Gpx4, Phospholipid hydroperoxide glutathione peroxidase GPX4 (O70325; physiological direction left-to-right; by similarity); Gsta2, Glutathione S-transferase A2 (P10648; physiological direction left-to-right; by similarity); Gpx1, Glutathione peroxidase 1 (P11352; physiological direction left-to-right; by similarity); Gsta1, Glutathione S-transferase A1 (P13745; physiological direction left-to-right; by similarity); Mgst3, Glutathione S-transferase 3, mitochondrial (Q9CPU4; physiological direction left-to-right; by similarity); Gpx2, Glutathione peroxidase 2 (Q9JHC0; physiological direction left-to-right; by similarity); Ptges, Prostaglandin E synthase (Q9JM51; by similarity)
- Oryctolagus cuniculus (Rabbit): GPX1, Glutathione peroxidase 1 (P11909; physiological direction left-to-right; by similarity); Glutathione S-transferase alpha I (Q08863; physiological direction left-to-right; by similarity)
- Pan troglodytes (Chimpanzee): GPX1, Glutathione peroxidase 1 (Q0EFA0; physiological direction left-to-right; by similarity)
- Pongo pygmaeus (Bornean orangutan): GPX4, Phospholipid hydroperoxide glutathione peroxidase (Q4AEH2; physiological direction left-to-right; by similarity); GPX2, Glutathione peroxidase 2 (Q4AEI0; physiological direction left-to-right; by similarity); GPX1, Glutathione peroxidase 1 (Q4AEI3; physiological direction left-to-right; by similarity)
- Rattus norvegicus (Rat): Gsta1, Glutathione S-transferase alpha-1 (P00502; physiological direction left-to-right; by similarity); Gpx1, Glutathione peroxidase 1 (P04041; physiological direction left-to-right; by similarity); Gsta2, Glutathione S-transferase alpha-2 (P04903; physiological direction left-to-right; by similarity); Gpx4, Phospholipid hydroperoxide glutathione peroxidase (P36970; physiological direction left-to-right; by similarity); Gpx2, Glutathione peroxidase 2 (P83645; physiological direction left-to-right; by similarity); Ptges, Prostaglandin E synthase (Q9JHF3; by similarity)
- Sapajus apella (Brown-capped capuchin) (Cebus apella): GPX2, Glutathione peroxidase 2 (Q4AEH7; physiological direction left-to-right; by similarity); GPX1, Glutathione peroxidase 1 (Q4AEI1; physiological direction left-to-right; by similarity)
- Sus scrofa (Pig): GPX4, Phospholipid hydroperoxide glutathione peroxidase (P36968; physiological direction left-to-right; by similarity); Glutathione S-transferase alpha M14 (P51781; physiological direction left-to-right; by similarity); GPX1, Glutathione peroxidase 1 (Q8MJ14; physiological direction left-to-right; by similarity)

Literature: PMID:36608588, PMID:9278457
